Caption: Synthesis of xm5U modifications. R represents the 5′-phosphoribosyl group of the tRNA backbone. Installation of s2U is a multi-step sulfur trafficking pathway. Figure adapted from Armengod et al., Biochimie, 94, 1510–1520 ().
Paper: Bacterial Wobble Modifications of NNA-Decoding tRNAs. Emil M. Nilsson, et al. IUBMB Life. ;71(8):1158-1166. PMC6893868, F4
Pathway figure: Synthesis of xm5U modifications
